# yfiK regulon

Organism: Bacillus subtilis subsp. subtilis str. 168
Source: Abasy Atlas

Activated targets (3):
- yfiN (BSU08330), transport permease YfiN: weak evidence
- yfiL (BSU08310), ABC transporter ATP-binding protein: weak evidence
- yfiM (BSU08320), transport permease YfiM: weak evidence

Regulator gene: BSU08300, two-component response regulator [LinJ] (linearmycin resistance, biofilm formation)
